tnfsf13 (ZFIN:ZDB-GENE-120508-6)
Organism: Danio rerio
Type: Gene Ontology causal activity model

Annotated activities:
- tnfsf13 acts causally upstream of or within lymphocyte homeostasis [direct assay: PMID 22197036]
Other statements:
- tnfsf13 (located in cell surface) [direct assay: PMID 22197036]